MNXR109894: R05860

Reaction: vincristine = vincaleukoblastine
Not balanced or not checked.
Compounds:
- vincristine (MNXM13261; chebi:28445), C46H56N4O10, charge 0, SMILES CC[C@]1(O)C[C@H]2CN(CCC3=C(NC4=C3C=CC=C4)[C@@](C(=O)OC)(C3=CC4=C(C=C3OC)N(C=O)[C@H]3[C@@](O)(C(=O)OC)[C@H](OC(C)=O)[C@]5(CC)C=CCN6CC[C@]43[C@@H]65)C2)C1
- vincaleukoblastine (MNXM5987; chebi:27375), C46H58N4O9, charge 0, SMILES CC[C@]1(O)C[C@H]2CN(CCC3=C(NC4=C3C=CC=C4)[C@@](C(=O)OC)(C3=CC4=C(C=C3OC)N(C)[C@H]3[C@@](O)(C(=O)OC)[C@H](OC(C)=O)[C@]5(CC)C=CCN6CC[C@]43[C@@H]65)C2)C1

The same reaction in each source database:
- KEGG R05860: Vinblastine <=> Vincristine
- ModelSEED rxn04091 (R05860): Vinblastine = Vincristine
